UGT1A5 (Homo sapiens): relations recorded in Comparative Toxicogenomics Database

UGT1A5 is affected by 2,3,7,8-tetrachlorodibenzodioxine [PMID 16155002, 19474220]; 3-methylcholanthrene [PMID 19118567, 28601433]; Aroclor 1254 [PMID 17851650]; Nor-9-carboxy-delta9-THC [PMID 30521419]; Omeprazole [PMID 19118567]; beta-naphthoflavone [PMID 19118567, 19144771, 28601433]; pregnenolone 16alpha-carbonitrile [PMID 16155002, 19162173, 22496397]; sodium arsenite [PMID 25879800]; valproic acid [PMID 29154799].